Reaction class: C1b-C2b:*-*:C1a+C1y-C1a+C2y; C1y-C2y:*-*:C1b+C1y+C2x-C2b+C1y+C2x
KEGG reaction class RC03592 (atom-type changes at the reaction centre, the different atoms and the matched atoms)

## Substrate-product pairs
Precondylocarpine acetate / Dihydroprecondylocarpine acetate

## Reactions
Dihydroprecondylocarpine acetate + NADP+ <=> Precondylocarpine acetate + NADPH + H+ (R13345)

## Pathways
Indole alkaloid biosynthesis (rn00901)
Metabolic pathways (rn01100)
Biosynthesis of secondary metabolites (rn01110)

## Orthologs
dihydroprecondylocarpine acetate synthase [EC:1.3.1.128] (K27793)
